Lipoprotein biosynthesis (signal peptide cleavage) in Bacillus anthracis

Class: Protein modification

Member: Lipoprotein signal peptidase, gene lspA (BA_4032), UniProt Q81WE6, EC 3.4.23.36
  Release of signal peptides from bacterial membrane prolipoproteins. Hydrolyzes -Xaa-Yaa-Zaa-|-(S,diacylglyceryl)Cys-, in which Xaa is hydrophobic (preferably Leu), and Yaa (Ala or Ser) and Zaa (Gly or Ala) have small, neutral side chains.
  Location: Cell membrane; Multi-pass membrane protein
  Evidence for the pathway: by sequence model
